Tyrocidine biosynthesis in Brevibacillus parabrevis

Class: Antibiotic biosynthesis

Member: Tyrocidine synthase 1, gene tycA, UniProt P09095, EC 5.1.1.11
  L-phenylalanine + ATP + H2O = D-phenylalanine + AMP + diphosphate + H(+) [RHEA:20201]
  Cofactors: pantetheine 4'-phosphate
  Function: In the first step of peptide synthesis this enzyme activates phenylalanine and racemizes it to the D-isomer.
Member: Tyrocidine synthase 2, gene tycB, UniProt O30408, EC 5.1.1.11
  L-phenylalanine + ATP + H2O = D-phenylalanine + AMP + diphosphate + H(+) [RHEA:20201]
  Cofactors: pantetheine 4'-phosphate
  Function: Activates the second to fourth amino acids in tyrocidine (in tyrocidine A, Pro, Phe, and D-Phe) and epimerizes the last one.
Member: Tyrocidine synthase 3, gene tycC, UniProt O30409
  Cofactors: pantetheine 4'-phosphate
  Function: Incorporates six amino acids (for tyrocidine A, Asn, Gln, Tyr, Val, Orn, and Leu) in their L-configuration into the peptide product.
